Fatty Acid Elongation in Mitochondria
Source: PathBank, through Pathway Commons. Organism: Homo sapiens.
Genes (9): ACAA2, ACAT1, ECHS1, HADH, HADHA, HADHB, HSD17B10, MECR, PPT1
Small molecules (32): (E)-hexadec-2-enoyl-CoA(4-); (S)-3-hydroxydecanoyl-CoA; (S)-3-hydroxyhexanoyl-CoA; (S)-3-hydroxylauroyl-CoA; (S)-3-hydroxyoctanoyl-CoA; (S)-3-hydroxypalmitoyl-CoA; (S)-3-hydroxytetradecanoyl-CoA; 3-oxodecanoyl-CoA; 3-oxohexanoyl-CoA; 3-oxolauroyl-CoA; 3-oxooctanoyl-CoA; 3-oxopalmitoyl-CoA; 3-oxotetradecanoyl-CoA; Coenzyme A; NAD(+); NADH; acetyl-CoA; butyryl-CoA(4-); decanoyl-CoA; hexadecanoic acid; hexanoyl-CoA; hydron; lauroyl-CoA; myristoyl-CoA; octanoyl-CoA; palmitoyl-CoA; trans-dec-2-enoyl-CoA; trans-dodec-2-enoyl-CoA(4-); trans-hex-2-enoyl-CoA; trans-oct-2-enoyl-CoA; trans-tetradec-2-enoyl-CoA; water
The pairs below are inferred automatically from reactions and complexes. Any citations are for those, not for the pair itself.

Relations between its molecules:
- ACAA2 catalyses a step that precedes the step catalysed by ACAT1 [PMID 676035, 3709573, 4721607, 7649996, 7775433, 7923814 and 14 more]; HADHA [PMID 1550553, 4721607, 8241273]; HADHB [PMID 1550553, 3597357, 4062874, 4721607, 7649996, 7775433 and 18 more]; HADH, HSD17B10 [PMID 7567999, 7649996, 7775433, 7846063, 7923814, 7946524 and 13 more].
- ACAT1 catalyses a step that precedes the step catalysed by ACAA2 [PMID 676035, 3597357, 3709573, 4062874, 4721607, 7649996 and 17 more]; HADHA [PMID 1550553, 20167786, 34289383]; HADHB [PMID 676035, 1550553, 3597357, 4062874, 7639525, 7649996 and 19 more]; HADH [PMID 676035, 17143551, 17143552, 20195903, 20490924]; HSD17B10 [PMID 676035, 12872843, 17143551, 17143552].
- ECHS1 catalyses a step that precedes the step catalysed by HADHA [PMID 1121275]; HADHB [PMID 3597357, 4062874, 7558027, 7649996, 7775433, 7846063 and 20 more]; HADH [PMID 1121275, 2817332, 4452359, 6137188, 7558027, 7567999 and 27 more]; HSD17B10 [PMID 1121275, 4452359, 6137188, 7558027, 7567999, 7649996 and 26 more]; MECR [PMID 4452359, 6137188, 7567999, 7834997, 8962082, 11750882].
- HADH catalyses a step that precedes the step catalysed by ACAA2 [PMID 2817332, 3597357, 4062874, 7567999, 7649996, 7775433 and 21 more]; ECHS1 [PMID 1730577, 1912723, 4452359, 6137188, 7318031, 7558027 and 27 more]; HADHA [PMID 1550553, 8687463]; HADHB [PMID 1550553, 2817332, 3597357, 4062874, 7558027, 7567999 and 27 more]; HSD17B10 [PMID 4452359, 6137188, 7567999, 7834997, 8962082, 11750882].
- HADHA catalyses a step that precedes the step catalysed by ACAA2 [PMID 1550553, 4721607, 8241273, 18371312]; ACAT1 [PMID 1550553, 3709573, 17371050, 19737925, 20167786, 34289383]; ECHS1, MECR; HADH [PMID 2817332, 10231530]; HSD17B10 [PMID 9553139].
- HADHB catalyses a step that precedes the step catalysed by ACAA2 [PMID 1550553, 3597357, 4062874, 4721607, 7649996, 7775433 and 17 more]; ACAT1 [PMID 676035, 1550553, 3709573, 7649996, 7775433, 7923814 and 17 more]; ECHS1 [PMID 1730577, 3597357, 4062874, 7558027, 7649996, 7775433 and 20 more]; HADH [PMID 7558027, 7567999, 7649996, 7775433, 7846063, 7923814 and 20 more]; HSD17B10 [PMID 7558027, 7567999, 7649996, 7775433, 7846063, 7923814 and 19 more]; MECR [PMID 4452359, 6137188, 7567999, 7834997, 8962082, 11750882].
- HSD17B10 catalyses a step that precedes the step catalysed by ACAA2 [PMID 7567999, 7649996, 7775433, 7846063, 7923814, 7946524 and 15 more]; ECHS1 [PMID 4452359, 6137188, 7558027, 7567999, 7649996, 7775433 and 23 more]; HADHA; HADHB [PMID 7558027, 7567999, 7649996, 7775433, 7846063, 7923814 and 20 more]; HADH [PMID 4452359, 6137188, 7567999, 7834997, 8962082, 11750882].
- MECR catalyses a step that precedes the step catalysed by ACAA2, HADHB [PMID 4452359, 6137188, 7567999, 7834997, 8962082, 11750882]; HADHA, PPT1.
- PPT1 catalyses a step that precedes the step catalysed by ACAA2, ACAT1, HADHA, HADHB.
- trans-dec-2-enoyl-CoA is consumed under control of ECHS1 [PMID 13295248]; HADHA, HADHB; MECR [PMID 12654921, 18479707].
- Each of Coenzyme A, lauroyl-CoA, myristoyl-CoA, octanoyl-CoA, hexanoyl-CoA, decanoyl-CoA is consumed under control of ACAA2, HADHA, HADHB.
- acetyl-CoA is consumed under control of ACAA2, ACAT1, HADHA, HADHB.
- water is consumed under control of ECHS1, HADHA, HADHB.
- Each of hydron, NAD(+), NADH is consumed under control of HADH, HADHA, HADHB, HSD17B10.
- 3-oxopalmitoyl-CoA is consumed under control of ACAA2, HADH; HADHA, HADHB [PMID 1550553].
- palmitoyl-CoA is consumed under control of PPT1.
- Each of (S)-3-hydroxypalmitoyl-CoA, (S)-3-hydroxytetradecanoyl-CoA is consumed under control of ECHS1, HADH; HADHA, HADHB [PMID 1550553].
- Each of trans-oct-2-enoyl-CoA, trans-dodec-2-enoyl-CoA(4-) is consumed under control of ECHS1 [PMID 13295248]; HADHA, HADHB, MECR.
- 3-oxohexanoyl-CoA is consumed under control of HADHA, HADHB [PMID 1550553]; HADH, HSD17B10.
- (S)-3-hydroxylauroyl-CoA is consumed under control of ECHS1, HADHA, HADHB; HADH [PMID 8687463].
- Each of trans-tetradec-2-enoyl-CoA, (E)-hexadec-2-enoyl-CoA(4-) is consumed under control of ECHS1, MECR; HADHA, HADHB [PMID 1550553].
- Each of 3-oxolauroyl-CoA, 3-oxotetradecanoyl-CoA is consumed under control of HADHA, HADHB [PMID 1550553]; HADH.
- Each of 3-oxooctanoyl-CoA, 3-oxodecanoyl-CoA is consumed under control of ACAA2, HADH, HSD17B10; HADHA, HADHB [PMID 1550553].
- Each of (S)-3-hydroxyhexanoyl-CoA, (S)-3-hydroxydecanoyl-CoA, (S)-3-hydroxyoctanoyl-CoA is consumed under control of ECHS1, HADHA, HADHB, HSD17B10; HADH [PMID 8687463].
- trans-hex-2-enoyl-CoA is consumed under control of ECHS1 [PMID 20195903, 20490924]; MECR.
- butyryl-CoA(4-) is consumed under control of ACAA2 [PMID 20195903, 20490924]; ACAT1.
- trans-dec-2-enoyl-CoA is used to produce (S)-3-hydroxydecanoyl-CoA [PMID 13295248]; decanoyl-CoA [PMID 12654921, 18479707].
- Coenzyme A is used to produce acetyl-CoA, hexanoyl-CoA, myristoyl-CoA, octanoyl-CoA.
- acetyl-CoA is used to produce 3-oxodecanoyl-CoA, 3-oxohexanoyl-CoA, 3-oxolauroyl-CoA, 3-oxooctanoyl-CoA, 3-oxopalmitoyl-CoA, 3-oxotetradecanoyl-CoA, Coenzyme A.
- water is used to produce (S)-3-hydroxydecanoyl-CoA, (S)-3-hydroxyhexanoyl-CoA, (S)-3-hydroxylauroyl-CoA, (S)-3-hydroxyoctanoyl-CoA, (S)-3-hydroxypalmitoyl-CoA, (S)-3-hydroxytetradecanoyl-CoA.
- Each of hydron, NADH is used to produce (S)-3-hydroxydecanoyl-CoA, (S)-3-hydroxyhexanoyl-CoA, (S)-3-hydroxylauroyl-CoA, (S)-3-hydroxyoctanoyl-CoA, (S)-3-hydroxypalmitoyl-CoA, (S)-3-hydroxytetradecanoyl-CoA, NAD(+).
- 3-oxopalmitoyl-CoA is used to produce (S)-3-hydroxypalmitoyl-CoA, NAD(+), acetyl-CoA; myristoyl-CoA [PMID 1550553].
- lauroyl-CoA is used to produce 3-oxotetradecanoyl-CoA, Coenzyme A.
- palmitoyl-CoA is used to produce Coenzyme A, hexadecanoic acid.
- myristoyl-CoA is used to produce 3-oxopalmitoyl-CoA, Coenzyme A.
- octanoyl-CoA is used to produce 3-oxodecanoyl-CoA, Coenzyme A.
- NAD(+) is used to produce 3-oxodecanoyl-CoA, 3-oxohexanoyl-CoA, 3-oxolauroyl-CoA, 3-oxooctanoyl-CoA, 3-oxopalmitoyl-CoA, 3-oxotetradecanoyl-CoA, NADH, hydron.
- (S)-3-hydroxypalmitoyl-CoA is used to produce (E)-hexadec-2-enoyl-CoA(4-), NADH, hydron, water; 3-oxopalmitoyl-CoA [PMID 1550553].
- (S)-3-hydroxytetradecanoyl-CoA is used to produce NADH, hydron, trans-tetradec-2-enoyl-CoA, water; 3-oxotetradecanoyl-CoA [PMID 1550553, 1651711, 7150615, 8188243, 8687463, 9553139 and 2 more].
- trans-oct-2-enoyl-CoA is used to produce octanoyl-CoA; (S)-3-hydroxyoctanoyl-CoA [PMID 8012501, 8188243, 13295248].
- hexanoyl-CoA is used to produce 3-oxooctanoyl-CoA, Coenzyme A.
- 3-oxohexanoyl-CoA is used to produce (S)-3-hydroxyhexanoyl-CoA, NAD(+).
- (S)-3-hydroxylauroyl-CoA is used to produce NADH, hydron, water; 3-oxolauroyl-CoA [PMID 1550553, 1651711, 7150615, 8188243, 8687463, 9553139 and 2 more]; trans-dodec-2-enoyl-CoA(4-) [PMID 8012501, 8188243].
- trans-tetradec-2-enoyl-CoA is used to produce myristoyl-CoA; (S)-3-hydroxytetradecanoyl-CoA [PMID 1550553].
- 3-oxolauroyl-CoA is used to produce NAD(+); (S)-3-hydroxylauroyl-CoA [PMID 1550553, 1651711, 7150615, 8188243, 8687463, 9553139 and 2 more].
- 3-oxooctanoyl-CoA is used to produce (S)-3-hydroxyoctanoyl-CoA, NAD(+), acetyl-CoA; hexanoyl-CoA [PMID 1121274, 1679347, 3194209, 6378901, 8241273].
- (S)-3-hydroxyhexanoyl-CoA is used to produce NADH, hydron, trans-hex-2-enoyl-CoA, water; 3-oxohexanoyl-CoA [PMID 1550553, 1651711, 7150615, 8188243, 8687463, 9553139 and 2 more].
- (S)-3-hydroxydecanoyl-CoA is used to produce NADH, hydron, trans-dec-2-enoyl-CoA, water; 3-oxodecanoyl-CoA [PMID 1550553, 1651711, 7150615, 8188243, 8687463, 9553139 and 2 more].
- decanoyl-CoA is used to produce 3-oxolauroyl-CoA, Coenzyme A.
- 3-oxodecanoyl-CoA is used to produce NAD(+), acetyl-CoA; octanoyl-CoA [PMID 1550553]; (S)-3-hydroxydecanoyl-CoA [PMID 1550553, 1651711, 7150615, 8188243, 8687463, 9553139 and 2 more].
- (S)-3-hydroxyoctanoyl-CoA is used to produce NADH, hydron, trans-oct-2-enoyl-CoA, water; 3-oxooctanoyl-CoA [PMID 1550553, 1651711, 7150615, 8188243, 8687463, 9553139 and 2 more].
- trans-hex-2-enoyl-CoA is used to produce hexanoyl-CoA [PMID 12654921]; (S)-3-hydroxyhexanoyl-CoA [PMID 8012501, 8188243].
- 3-oxotetradecanoyl-CoA is used to produce (S)-3-hydroxytetradecanoyl-CoA, NAD(+).
- trans-dodec-2-enoyl-CoA(4-) is used to produce lauroyl-CoA; (S)-3-hydroxylauroyl-CoA [PMID 8012501, 8188243, 13295248].
- butyryl-CoA(4-) is used to produce 3-oxohexanoyl-CoA, Coenzyme A.
- (E)-hexadec-2-enoyl-CoA(4-) is used to produce palmitoyl-CoA; (S)-3-hydroxypalmitoyl-CoA [PMID 1550553, 8012501, 8188243].
- ACAA2 controls production of 3-oxodecanoyl-CoA, 3-oxohexanoyl-CoA, 3-oxolauroyl-CoA, 3-oxooctanoyl-CoA, 3-oxopalmitoyl-CoA, 3-oxotetradecanoyl-CoA, Coenzyme A, acetyl-CoA, hexanoyl-CoA, myristoyl-CoA, octanoyl-CoA.
- ACAT1 controls production of 3-oxohexanoyl-CoA, Coenzyme A.
- ECHS1 controls production of (E)-hexadec-2-enoyl-CoA(4-), (S)-3-hydroxypalmitoyl-CoA, (S)-3-hydroxytetradecanoyl-CoA, trans-dec-2-enoyl-CoA, trans-dodec-2-enoyl-CoA(4-), trans-hex-2-enoyl-CoA, trans-oct-2-enoyl-CoA, trans-tetradec-2-enoyl-CoA, water; (S)-3-hydroxylauroyl-CoA [PMID 1730577, 13295248]; (S)-3-hydroxyhexanoyl-CoA, (S)-3-hydroxyoctanoyl-CoA [PMID 13295248]; (S)-3-hydroxydecanoyl-CoA [PMID 1730577, 1912723, 7318031, 13295248].
- HADH controls production of (S)-3-hydroxydecanoyl-CoA, (S)-3-hydroxyhexanoyl-CoA, (S)-3-hydroxylauroyl-CoA, (S)-3-hydroxyoctanoyl-CoA, (S)-3-hydroxypalmitoyl-CoA, (S)-3-hydroxytetradecanoyl-CoA, 3-oxopalmitoyl-CoA, 3-oxotetradecanoyl-CoA, NAD(+), NADH, hydron; 3-oxodecanoyl-CoA, 3-oxohexanoyl-CoA, 3-oxolauroyl-CoA, 3-oxooctanoyl-CoA [PMID 8687463].
- Each of HADHA, HADHB controls production of (E)-hexadec-2-enoyl-CoA(4-), (S)-3-hydroxydecanoyl-CoA, (S)-3-hydroxyhexanoyl-CoA, (S)-3-hydroxylauroyl-CoA, (S)-3-hydroxyoctanoyl-CoA, 3-oxodecanoyl-CoA, 3-oxohexanoyl-CoA, 3-oxolauroyl-CoA, 3-oxooctanoyl-CoA, Coenzyme A, NAD(+), NADH, acetyl-CoA, hexanoyl-CoA, hydron, trans-dec-2-enoyl-CoA, trans-dodec-2-enoyl-CoA(4-), trans-oct-2-enoyl-CoA, trans-tetradec-2-enoyl-CoA, water; (S)-3-hydroxypalmitoyl-CoA, (S)-3-hydroxytetradecanoyl-CoA, 3-oxopalmitoyl-CoA, 3-oxotetradecanoyl-CoA, myristoyl-CoA, octanoyl-CoA [PMID 1550553].
- HSD17B10 controls production of (S)-3-hydroxydecanoyl-CoA, (S)-3-hydroxyhexanoyl-CoA, (S)-3-hydroxyoctanoyl-CoA, 3-oxodecanoyl-CoA, 3-oxohexanoyl-CoA, 3-oxooctanoyl-CoA, NAD(+), NADH, hydron.
- MECR controls production of hexanoyl-CoA, lauroyl-CoA, myristoyl-CoA, octanoyl-CoA, palmitoyl-CoA; decanoyl-CoA [PMID 12654921, 18479707].
- PPT1 controls production of Coenzyme A, hexadecanoic acid.
- trans-dec-2-enoyl-CoA reacts with water.
- Coenzyme A reacts with 3-oxodecanoyl-CoA, 3-oxooctanoyl-CoA, 3-oxopalmitoyl-CoA.
- acetyl-CoA reacts with butyryl-CoA(4-), decanoyl-CoA, hexanoyl-CoA, lauroyl-CoA, myristoyl-CoA, octanoyl-CoA.
- water reacts with (E)-hexadec-2-enoyl-CoA(4-), trans-dodec-2-enoyl-CoA(4-), trans-hex-2-enoyl-CoA, trans-oct-2-enoyl-CoA, trans-tetradec-2-enoyl-CoA.
- hydron reacts with 3-oxodecanoyl-CoA, 3-oxohexanoyl-CoA, 3-oxolauroyl-CoA, 3-oxooctanoyl-CoA, 3-oxopalmitoyl-CoA, 3-oxotetradecanoyl-CoA, NADH.
- 3-oxopalmitoyl-CoA reacts with NADH.
- NAD(+) reacts with (S)-3-hydroxydecanoyl-CoA, (S)-3-hydroxyhexanoyl-CoA, (S)-3-hydroxylauroyl-CoA, (S)-3-hydroxyoctanoyl-CoA, (S)-3-hydroxypalmitoyl-CoA, (S)-3-hydroxytetradecanoyl-CoA.
- NADH reacts with 3-oxodecanoyl-CoA, 3-oxohexanoyl-CoA, 3-oxolauroyl-CoA, 3-oxooctanoyl-CoA, 3-oxotetradecanoyl-CoA.
- Found in complexes with one another: HADHA, HADHB [PMID 8163672, 14681455, 29915090].